Organism: Mus musculus
Source: MouseCyc (gene list; steps from MetaCyc)

Genes (3): Pts, Gch1, Spr

The pathway described above is: tetrahydrobiopterin biosynthesis II

Identifier: PWY-5664
